MNXR193355: oleoyl-[acyl-carrier-protein] hydrolase

Reaction: a 13-methyltetradecanoyl-[acp] (MNXM1133792) + H2O (WATER) = isopentadecanoic acid (MNXM58109) + a soluble [acyl-carrier protein] (MNXM740695)
Mass and charge balanced.
EC numbers: 3.1.2.14 (oleoyl-[acyl-carrier-protein] hydrolase)

The same reaction in each source database:
- MetaCyc RXN-21715: a 13-methyltetradecanoyl-[acp] + H2O => 13-methyltetradecanoate + a soluble [acyl-carrier protein] + H+
